Triglucosyl-1,2 dianteisoheptadecanoylglycerol (cpd15711) in ModelSEED biochemistry

formula C55H102O20, charge 0, mass 1082.0

Formed in:
- UDP-glucose + Diglucosyl-1,2 dianteisoheptadecanoylglycerol <=> UDP + H+ + Triglucosyl-1,2 dianteisoheptadecanoylglycerol (rxn10248)
Consumed in:
- 0.01816 phosphatidylethanolamine ditetradecanoyl + 0.07327 phosphatidylethanolamine dihexadecanoyl + 0.02483 phosphatidylethanolamine dioctadecanoyl + 0.005699 Phosphatidylglycerol ditetradecanoyl + 0.02308 Phosphatidylglycerol dihexadecanoyl + 0.007846 Phosphatidylglycerol dioctadecanoyl + 0.05369 Diisoheptadecanoylphosphatidylethanolamine + 0.1262 Dianteisoheptadecanoylphosphatidylethanolamine + 0.008684 Diisotetradecanoylphosphatidylethanolamine + 0.1459 Diisopentadecanoylphosphatidylethanolamine + 0.2473 Dianteisopentadecanoylphosphatidylethanolamine + 0.0341 Diisohexadecanoylphosphatidylethanolamine + 0.008709 Triglucosyl-1,2 dipalmitoylglycerol + 0.002095 Triglucosyl-1,2 dimyristoylglycerol + 0.003029 Triglucosyl-1,2 distearoylglycerol + 0.006468 Triglucosyl-1,2 diisoheptadecanoylglycerol + 0.0152 Triglucosyl-1,2 dianteisoheptadecanoylglycerol + 0.001002 Triglucosyl-1,2 diisotetradecanoylglycerol + 0.0171 Triglucosyl-1,2 diisopentadecanoylglycerol + 0.02897 Triglucosyl-1,2 dianteisopentadecanoylglycerol + 0.004053 Triglucosyl-1,2 diisohexadecanoylglycerol + 0.01694 Diisoheptadecanoylphosphatidylglycerol + 0.03982 Dianteisoheptadecanoylphosphatidylglycerol + 0.002726 Diisotetradecanoylphosphatidylglycerol + 0.04589 Diisopentadecanoylphosphatidylglycerol + 0.07776 Dianteisopentadecanoylphosphatidylglycerol + 0.01074 Diisohexadecanoylphosphatidylglycerol + 0.01447 Diglucosyl-1,2 dipalmitoylglycerol + 0.003517 Diglucosyl-1,2 dimyristoylglycerol + 0.004989 Diglucosyl-1,2 distearoylglycerol + 0.0107 Diglucosyl-1,2 diisoheptadecanoylglycerol + 0.02515 Diglucosyl-1,2 dianteisoheptadecanoylglycerol + 0.001682 Diglucosyl-1,2 diisotetradecanoylglycerol + 0.02855 Diglucosyl-1,2 diisopentadecanoylglycerol + 0.04838 Diglucosyl-1,2 dianteisopentadecanoylglycerol + 0.006735 Diglucosyl-1,2 diisohexadecanoylglycerol + 0.01119 Monoglucosyl-1,2 dipalmitoylglycerol + 0.00276 Monoglucosyl-1,2 dimyristoylglycerol + 0.003807 Monoglucosyl-1,2 distearoylglycerol + 0.008216 Monoglucosyl-1,2 diisoheptadecanoylglycerol + 0.01931 Monoglucosyl-1,2 dianteisoheptadecanoylglycerol + 0.00132 Monoglucosyl-1,2 diisotetradecanoylglycerol + 0.02224 Monoglucosyl-1,2 diisopentadecanoylglycerol + 0.03768 Monoglucosyl-1,2 dianteisopentadecanoylglycerol + 0.005208 Monoglucosyl-1,2 diisohexadecanoylglycerol + 0.002845 Palmitoyllysylphophatidylglycerol + 0.0006934 Myristoyllysylphophatidylglycerol + 0.0009777 Stearoyllysylphophatidylglycerol + 0.0021 Isoheptadecanoyllysylphophatidylglycerol + 0.004935 Anteisoheptadecanoyllysylphophatidylglycerol + 0.0003316 Isotetradecanoyllysylphophatidylglycerol + 0.005621 Isopentadecanoyllysylphophatidylglycerol + 0.009523 Anteisopentadecanoyllysylphophatidylglycerol + 0.001324 Isohexadecanoyllysylphophatidylglycerol + 0.0005977 Palmitoylcardiolipin (B. subtilis) + 0.0001484 Myristoylcardiolipin (B. subtilis) + 0.0002022 Stearoylcardiolipin (B. subtilis) + 0.0004375 Isoheptadecanoylcardiolipin (B. subtilis) + 0.001028 Anteisoheptadecanoylcardiolipin (B. subtilis) + 0.001192 Isopentadecanoylcardiolipin (B. subtilis) + 0.002019 Anteisopentadecanoylcardiolipin (B. subtilis) + 0.0002781 Isohexadecanoylcardiolipin (B. subtilis) <=> Lipid composition of B. subtilis (rxn10201)
- 0.0115188 Phosphatidylglycerol ditetradecanoyl + 0.0466491 Phosphatidylglycerol dihexadecanoyl + 0.0158583 Phosphatidylglycerol dioctadecanoyl + 0.0176025 Triglucosyl-1,2 dipalmitoylglycerol + 0.00423439 Triglucosyl-1,2 dimyristoylglycerol + 0.00612218 Triglucosyl-1,2 distearoylglycerol + 0.0130731 Triglucosyl-1,2 diisoheptadecanoylglycerol + 0.0307221 Triglucosyl-1,2 dianteisoheptadecanoylglycerol + 0.00202523 Triglucosyl-1,2 diisotetradecanoylglycerol + 0.0345623 Triglucosyl-1,2 diisopentadecanoylglycerol + 0.0585539 Triglucosyl-1,2 dianteisopentadecanoylglycerol + 0.00819188 Triglucosyl-1,2 diisohexadecanoylglycerol + 0.0342389 Diisoheptadecanoylphosphatidylglycerol + 0.0804838 Dianteisoheptadecanoylphosphatidylglycerol + 0.00550976 Diisotetradecanoylphosphatidylglycerol + 0.0927524 Diisopentadecanoylphosphatidylglycerol + 0.157168 Dianteisopentadecanoylphosphatidylglycerol + 0.0217076 Diisohexadecanoylphosphatidylglycerol + 0.0292466 Diglucosyl-1,2 dipalmitoylglycerol + 0.00710852 Diglucosyl-1,2 dimyristoylglycerol + 0.0100837 Diglucosyl-1,2 distearoylglycerol + 0.0216267 Diglucosyl-1,2 diisoheptadecanoylglycerol + 0.0508329 Diglucosyl-1,2 dianteisoheptadecanoylglycerol + 0.00339964 Diglucosyl-1,2 diisotetradecanoylglycerol + 0.057705 Diglucosyl-1,2 diisopentadecanoylglycerol + 0.0977851 Diglucosyl-1,2 dianteisopentadecanoylglycerol + 0.0136127 Diglucosyl-1,2 diisohexadecanoylglycerol + 0.0226171 Monoglucosyl-1,2 dipalmitoylglycerol + 0.00557848 Monoglucosyl-1,2 dimyristoylglycerol + 0.00769467 Monoglucosyl-1,2 distearoylglycerol + 0.0166061 Monoglucosyl-1,2 diisoheptadecanoylglycerol + 0.0390292 Monoglucosyl-1,2 dianteisoheptadecanoylglycerol + 0.00266797 Monoglucosyl-1,2 diisotetradecanoylglycerol + 0.0449513 Monoglucosyl-1,2 diisopentadecanoylglycerol + 0.0761584 Monoglucosyl-1,2 dianteisopentadecanoylglycerol + 0.0105264 Monoglucosyl-1,2 diisohexadecanoylglycerol + 0.00575028 Palmitoyllysylphophatidylglycerol + 0.00140149 Myristoyllysylphophatidylglycerol + 0.00197612 Stearoyllysylphophatidylglycerol + 0.0042445 Isoheptadecanoyllysylphophatidylglycerol + 0.00997457 Anteisoheptadecanoyllysylphophatidylglycerol + 0.000670226 Isotetradecanoyllysylphophatidylglycerol + 0.0113611 Isopentadecanoyllysylphophatidylglycerol + 0.0192478 Anteisopentadecanoyllysylphophatidylglycerol + 0.00267606 Isohexadecanoyllysylphophatidylglycerol + 0.00120806 Palmitoylcardiolipin (B. subtilis) + 0.000299945 Myristoylcardiolipin (B. subtilis) + 0.000408685 Stearoylcardiolipin (B. subtilis) + 0.00088427 Isoheptadecanoylcardiolipin (B. subtilis) + 0.00207778 Anteisoheptadecanoylcardiolipin (B. subtilis) + 0.00240926 Isopentadecanoylcardiolipin (B. subtilis) + 0.00408078 Anteisopentadecanoylcardiolipin (B. subtilis) + 0.000562093 Isohexadecanoylcardiolipin (B. subtilis) <=> Lipid composition of B. subtilis (rxn13568)